CRISPLD2
Organism: Homo sapiens
Identifier: Q9H0B8
Protein name: Cysteine-rich secretory protein LCCL domain-containing 2

Regulation collected from pathway and interaction resources:
- AR (Androgen receptor) regulates transcription of CRISPLD2 [HTRIdb; PMID 20610535]
- Small molecules without a cited paper, each acts on CRISPLD2: 5743 [CancerDrugsDB]

Intercellular roles and location: ecm, intracellular, secreted